Model of auxin-brassinosteroid (BR) crosstalk
Auxin-BR Interaction Regulates Plant Growth and Development. Huiyu Tian, et al. Front Plant Sci. 2017;8:2256. PMC5778104, F1

Model of auxin-brassinosteroid (BR) crosstalk. In Arabidopsis, the perceptions of BR and auxin signal are recognized by BRI1 and TIR1 receptors, respectively. BR binds to the extracellular domain of BRI1 and promote it interacts with co-receptor BAK1 to form a more active BR receptor complex, which in turn lead to the dephosphorylation and inactivation of BIN2. The inactivation of BIN2 lead to the dephosphorylation of two BR homologous transcription factors BZR1 and BZR2, which move into nucleus to activate transcription of genes containing BRRE or E-box in their promoter region. BIN2 also can phosphorylate ARF7 and ARF19 to suppress their interaction with AUX/IAAs and thereby enhance the transcriptional activity on their target genes. TIR1 receipt the auxin signaling and interact with AUX/IAA proteins as co-receptor of auxin. The AUX/IAA then is degraded through ubiquitin–proteasome pathway, and the auxin transcriptional regulators auxin response factors (ARFs) are released from AUX/IAA repression and activate transcription of genes with auxin responsive elements (AUXRE) in their regulatory region. Some ARFs can also binds to the promoter of BRI1 and positively regulates its expression which then activates the BR signaling. Primary crosstalk occurs by activation of genes that contain both BRRE/E-box and AUXRE in their promoter region, allowing both signaling pathways to directly regulate transcription. Secondary crosstalk occurs through expression of genes that are either auxin or BR responsive, but the activities of which control expression of genes that regulate the response and signaling of other hormones.
